MicroRNA biogenesis pathway
MicroRNAs in metabolism and metabolic diseases. Veerle Rottiers, et al. Cold Spring Harb Symp Quant Biol. ;76:10.1101/sqb.2011.76.011049. PMC3880782, Figure 1

Automatic matches of the figure's words to Homo sapiens gene names (unchecked): ATP6AP1, SCPEP1, DROSHA, DICER1
